gntT
Escherichia coli K-12 MG1655, RegulonDB 14.5

Location: 3546559-3547875, forward strand
Promoter sequences: the transcription start is the capital letter

Genes in order:
1. gntT (b3415): high-affinity gluconate transporter

Transcription units:
- gntT, from promoter gntTp3, start -110 from gntT, sequence cccgtatcattcacatgggtaccaaacatactcctgacatctgactacaataattagtttTagtgggtatcagtcgtggtg; activated by CRP-cyclic-AMP; repressed by GntR. Strong evidence, PMID 9045817.
- gntT, from promoter gntTp2, start -113 from gntT, sequence ttacccgtatcattcacatgggtaccaaacatactcctgacatctgactacaataattagTtttagtgggtatcagtcgtg; activated by CRP-cyclic-AMP; repressed by GntR. Strong evidence, PMID 9045817.
- gntT, from promoter gntTp1 (sigma70), start -154 from gntT, sequence tttaaatttaccccgctctggtgattctcaaacgccagatgttacccgtatcattcacatGggtaccaaacatactcctga; activated by CRP-cyclic-AMP; repressed by GntR. Strong evidence, PMID 9045817.
